Hyperphenylalaninemia Due to DHPR-Deficiency
Source: PathBank, through Pathway Commons. Organism: Homo sapiens.
Genes (8): AKR1B1, CBR1, DHFR, GCH1, GCHFR, PTS, QDPR, SPR
Small molecules (15): 1-hydroxy-2-Oxopropyl tetrahydropterin; 2,5-diamino-6-ribosylamino-4(3H)pyrimidinone 5'-triphosphate; 5,6,7,8-tetrahydrobiopterin; 6-lactoyl-5,6,7,8-tetrahydropterin; 7,8-dihydrobiopterin; 7,8-dihydroneopterin; 7,8-dihydroneopterin 3'-triphosphate; DNA containing guanine; GTP; Sepiapterin; dyspropterin; formic acid; nucleoside 5'-triphoshate(3-); triphosphoric acid; water
These relations were computed from reaction records, so a cited paper may support only one of the underlying steps.

Relations between its molecules:
- Each of AKR1B1, CBR1 catalyses a step that precedes the step catalysed by SPR.
- DHFR catalyses a step that precedes the step catalysed by CBR1, SPR.
- GCH1 catalyses a step that precedes the step catalysed by PTS [PMID 2500984, 3536512, 7563095, 7663943, 8068008, 8137809 and 3 more].
- GCHFR catalyses a step that precedes the step catalysed by PTS [PMID 3536512, 7563095, 7663943, 8068008, 8137809, 8307017 and 1 more].
- PTS catalyses a step that precedes the step catalysed by AKR1B1, CBR1; SPR [PMID 1883349, 3536512, 7563095, 8137809, 8307017, 10531334 and 2 more].
- SPR catalyses a step that precedes the step catalysed by DHFR [PMID 18511317, 19666465]; QDPR [PMID 7317032, 8304110].
- 5,6,7,8-tetrahydrobiopterin is consumed under control of DHFR, QDPR.
- water is consumed under control of GCH1 [PMID 2500984, 7663943, 8068008]; GCHFR [PMID 7663943, 8068008].
- Each of GTP, nucleoside 5'-triphoshate(3-), 2,5-diamino-6-ribosylamino-4(3H)pyrimidinone 5'-triphosphate is consumed under control of GCH1, GCHFR.
- 7,8-dihydroneopterin is consumed under control of CBR1, SPR.
- 6-lactoyl-5,6,7,8-tetrahydropterin is consumed under control of SPR [PMID 8304110].
- dyspropterin is consumed under control of AKR1B1, CBR1; SPR [PMID 1883349, 10727395, 14729142].
- 1-hydroxy-2-Oxopropyl tetrahydropterin is consumed under control of SPR.
- 7,8-dihydroneopterin 3'-triphosphate is consumed under control of PTS.
- 5,6,7,8-tetrahydrobiopterin is used to produce 7,8-dihydrobiopterin, 7,8-dihydroneopterin.
- Each of water, GTP is used to produce formic acid, nucleoside 5'-triphoshate(3-).
- 7,8-dihydroneopterin is used to produce DNA containing guanine, Sepiapterin.
- 6-lactoyl-5,6,7,8-tetrahydropterin is used to produce 5,6,7,8-tetrahydrobiopterin [PMID 1883349]; 1-hydroxy-2-Oxopropyl tetrahydropterin, Sepiapterin.
- dyspropterin is used to produce 6-lactoyl-5,6,7,8-tetrahydropterin [PMID 1883349, 2511841]; 1-hydroxy-2-Oxopropyl tetrahydropterin.
- 1-hydroxy-2-Oxopropyl tetrahydropterin is used to produce 6-lactoyl-5,6,7,8-tetrahydropterin.
- 7,8-dihydroneopterin 3'-triphosphate is used to produce dyspropterin, triphosphoric acid.
- nucleoside 5'-triphoshate(3-) is used to produce 2,5-diamino-6-ribosylamino-4(3H)pyrimidinone 5'-triphosphate, formic acid.
- AKR1B1 controls production of 6-lactoyl-5,6,7,8-tetrahydropterin.
- CBR1 controls production of 6-lactoyl-5,6,7,8-tetrahydropterin, Sepiapterin.
- DHFR controls production of 7,8-dihydroneopterin.
- Each of GCH1, GCHFR controls production of 2,5-diamino-6-ribosylamino-4(3H)pyrimidinone 5'-triphosphate, 7,8-dihydroneopterin 3'-triphosphate, formic acid, nucleoside 5'-triphoshate(3-).
- PTS controls production of dyspropterin [PMID 3536512, 7563095, 8137809, 8307017, 10531334, 10727395]; triphosphoric acid.
- QDPR controls production of 7,8-dihydrobiopterin.
- SPR controls production of 5,6,7,8-tetrahydrobiopterin [PMID 1883349, 10727395, 14729142]; 1-hydroxy-2-Oxopropyl tetrahydropterin, 6-lactoyl-5,6,7,8-tetrahydropterin, Sepiapterin.
- water reacts with GTP.
- Found in complexes with one another: GCH1, GCHFR.